Pathway figure: Differential regulation of lncRNA networks by omega-3 (omega-3) and omega-6 (omega-6) fatty acids
Paper: LncRNAs at the Crossroads of Precision Nutrition and Cancer Chemoprevention. Camelia Munteanu, et al. Cancers (Basel). 2026 Feb;18(3). PMC12897057, F3
Automatic matches of the figure's words to Homo sapiens gene names (unchecked): MAGI2-AS3, LINC01106, NR2F1-AS1, SNHG11, SNHG17, TRIM52-AS1, MSC-AS1, EGFR, ME1, H19, LUCAT1, PSMG3-AS1, LINC00857, LCAL1, NBR2

Caption: Differential regulation of lncRNA networks by omega-3 (ω-3) and omega-6 (ω-6) fatty acids. This schematic illustrates how distinct classes of dietary ω fatty acids modulate cancer-relevant lncRNA programs and signaling pathways. ω-3 fatty acids suppress multiple oncogenic lncRNAs (e.g., H19, LINC00857, LCAL1, LUCAT1, and PSMG3-AS1) while inducing tumor-suppressive lncRNAs such as NBR2. These changes converge on key pathways governing inflammation, metabolism, and growth control, including PI3K–AKT–mTOR, Wnt/β-Catenin, PPARγ, and AMPK signaling. In contrast, ω-6 fatty acids are associated with the induction of oncogenic lncRNAs (e.g., LINC01106, SNHG11, SNHG17, TRIM52-AS1, and MSC-AS1) and suppression of tumor suppressive lncRNAs such as MAGI2-AS3 and NR2F1-AS1, that preferentially engage MAPK, EGFR, and NOTCH signaling cascades. The balance between ω-3 and ω-6 fatty acids influences adipose tissue inflammation, metabolic reprogramming, and cancer-associated signaling through lncRNA-centered regulatory networks. Oncogenic lncRNAs are indicated in red, whereas tumor-suppressive lncRNAs are shown in green. Reported effects are context-dependent and influenced by tissue type, metabolic state, and disease status. For clarity, individual lncRNAs are depicted according to their predominant reported functional role
